RHEA:73327: (2R,3S)-piscidate + (E)-sinapoyl-CoA = cimicifugate J + CoA

Participants:
- (2R,3S)-piscidate: CHEBI:192789; formula C11H10O7, charge -2; SMILES O=C([O-])[C@@H](O)[C@](O)(Cc1ccc(O)cc1)C(=O)[O-]
- (E)-sinapoyl-CoA [sinapoyl-CoA(4−)]: CHEBI:57393; formula C32H42N7O20P3S, charge -4; SMILES COc1cc(/C=C/C(=O)SCCNC(=O)CCNC(=O)[C@H](O)C(C)(C)COP(=O)([O-])OP(=O)([O-])OC[C@H]2O[C@@H](n3cnc4c(N)ncnc43)[C@H](O)[C@@H]2OP(=O)([O-])[O-])cc(OC)c1O
- cimicifugate J: CHEBI:192792; formula C22H20O11, charge -2; SMILES COc1cc(/C=C/C(=O)O[C@H](C(=O)[O-])[C@](O)(Cc2ccc(O)cc2)C(=O)[O-])cc(OC)c1O
- CoA [coenzyme A(4−)]: CHEBI:57287; formula C21H32N7O16P3S, charge -4; SMILES CC(C)(COP(=O)([O-])OP(=O)([O-])OC[C@H]1O[C@@H](n2cnc3c(N)ncnc32)[C@H](O)[C@@H]1OP(=O)([O-])[O-])[C@@H](O)C(=O)NCCC(=O)NCCS
Reaction SMILES (left to right): O=C([O-])[C@@H](O)[C@](O)(CC1=CC=C(O)C=C1)C(=O)[O-].COC1=CC(/C=C/C(=O)SCCNC(=O)CCNC(=O)[C@H](O)C(C)(C)COP(=O)([O-])OP(=O)([O-])OC[C@H]2O[C@@H](N3C=NC4=C3N=CN=C4N)[C@H](O)[C@@H]2OP(=O)([O-])[O-])=CC(OC)=C1O>>COC1=CC(/C=C/C(=O)O[C@H](C(=O)[O-])[C@](O)(CC2=CC=C(O)C=C2)C(=O)[O-])=CC(OC)=C1O.CC(C)(COP(=O)([O-])OP(=O)([O-])OC[C@H]1O[C@@H](N2C=NC3=C2N=CN=C3N)[C@H](O)[C@@H]1OP(=O)([O-])[O-])[C@@H](O)C(=O)NCCC(=O)NCCS
Status: approved, chemically balanced.

Enzymes curated in Swiss-Prot (1 proteins, 1 organisms):
- Actaea racemosa (Black cohosh) (Cimicifuga racemosa): HCT1, Hydroxycinnamoyl-CoA:piscidic acid hydroxycinnamoyltransferase (D4NUX0; experimental; PMID:31069522)

Literature: PMID:31069522
